Organism: Homo sapiens
Location: Cytoplasm; Cytoplasm; Membrane; cytoskeleton
General function: Involved in signal transduction
Specific function: Ras effector protein, which may serve as an inhibitory modulator of neuronal plasticity in aversive memory formation. Can affect Ras signaling at different levels. First, by competing with RAF1 protein for binding to activated Ras. Second, by enhancing signaling from ABL1 and ABL2, which regulate cytoskeletal remodeling. Third, by activating RAB5A, possibly by functioning as a guanine nucleotide exchange factor (GEF) for RAB5A, by exchanging bound GDP for free GTP, and facilitating Ras-activated receptor endocytosis
Domains: RA (PF00788), VPS9 (PF02204)

## Associated metabolites
Guanosine triphosphate; Guanosine diphosphate; Guanosine monophosphate

## Gene Ontology
Function: protein binding; binding
Process: biological regulation; regulation of biological process; regulation of cellular process; signal transduction

## References
PMID 15489334, PMID 18669648, PMID 16964243, PMID 18083107, PMID 17053785, PMID 15951569, PMID 19534553, PMID 11784866, PMID 9144171, PMID 1849280, PMID 11703925, PMID 7862125, PMID 9208849

Protein: Ras and Rab interactor 1 (gene RIN1, UniProt Q13671, HMDBP08556, locus 11q13.2); also called Ras inhibitor JC99, Ras interaction/interference protein 1